MNXR142799: Dolichol diffusion, human (liver)

Reaction: di-trans,poly-cis-dolichol [side 1] = di-trans,poly-cis-dolichol [side 2]
Mass and charge balanced. Transport between compartments.

The same reaction in each source database:
- BiGG DOLICHOL_Lter (Dolichol diffusion, human (liver)): 0.1 Dolichol, human liver homolog [cytosol] = 0.1 Dolichol, human liver homolog [endoplasmic reticulum]
- BiGG EX_dolichol__L_e (EX dolichol L): Dolichol, human liver homolog [model boundary] = Dolichol, human liver homolog [extracellular]
- BiGG HMR_9720 (HMR 9720): Dolichol, human liver homolog [extracellular] = Dolichol, human liver homolog [cytosol]
